Regulon: LBA0573 regulon
Organism: Lactobacillus helveticus DPC 4571
Source: RegPrecise 3
Regulator type: Transcription factor
Size: 3 genes in 1 operons
Method: comparative genomics reconstruction; positions are relative to the first gene's start codon
Biological process: Multidrug resistance
Regulator family: MarR
Regulator locus tag: lhv_0590
Regulog: LBA0573 - Lactobacillaceae

Regulated operons:
- LBA0573-LBA0574-LBA0575. Sites: TAGTCCATATATGTACTA at -60 (score 6); TAGTGCATATATGGACTA at -35 (score 5.7). Genes: LBA0573 (lhv_0590): Predicted multidrug resistance transcriptional regulator, MarR family; LBA0574 (lhv_0591): Predicted multidrug ABC transporter, ATP-binding and permease protein; LBA0575 (lhv_0592): Predicted multidrug ABC transporter, ATP-binding and permease protein.
